Xmrks the Spot: Fish Models for Investigating Epidermal Growth Factor Receptor Signaling in Cancer Research
Xmrks the Spot: Fish Models for Investigating Epidermal Growth Factor Receptor Signaling in Cancer Research. Jerry D. Monroe, et al. Cells. 2021 May;10(5):1132. PMC8150686, F1

Xmrk signaling in the Xiphophorus melanoma model. Xiphophorus melanoma receptor kinase (Xmrk) is a receptor tyrosine kinase that recruits and activates several kinases, transcription factors and adaptor proteins integrated into signaling networks to regulate pigment cell cancer transformation. Activation of the kinase, phosphoinositide 3-kinase (PI3K), prevents apoptosis in malignant cells, as does activation of the transcription factor, signal transducer and activator of transcription 5 (STAT5), via B-cell lymphoma (Bcl-x) signaling, and STAT5 also promotes proliferation. The Src kinase protein, Fyn, acts as a docking protein and, through focal adhesion kinase (FAK), can induce pigment cell migration. Further, Fyn inhibits MAPK phosphatase 1 (MKP-1), a repressor of MAPK, causing the promotion of MAPK’s function to increase melanoma cell proliferation. Xmrk can also signal via the adaptor proteins, GRB2 and Sos, to activate the Ras/Raf/MEK/MAPK pathway, thereby enhancing proliferation. Additionally, MAPK signaling causes degradation of the transcription factor, microphthalmia transcription factor (MITF), leading to reduced transcription of tyrosinase, which decreases melanin synthesis and inhibits pigment cell differentiation. Another function of activated MAPK is to induce the synthesis of osteopontin (OPN), which is secreted, binds to integrins on the cell membrane surface, and promotes pigment cell survival. Several miRNAs that are regulated in fish Xmrk models also have functions in human melanoma. The miRNAs miR-18a, -182, and -214, can act to promote migration in human melanoma, while miR-182 and -214 can also stimulate cell survival. MiR-17, 125b, and -126 act to inhibit melanoma cell migration, with -125b’s action inhibited by FAK. MiR-17, along with miR-18a, also function to increase melanoma proliferation.

Possible Homo sapiens genes, matched automatically to the figure's text: FYN, GRB2, MITF
